Curated chemical-gene interactions, Comparative Toxicogenomics Database
Organism: Mus musculus

The compound analog results in increased activity of protein:
- Ahr (PMID 27020609)

The compound results in increased activity of protein:
- Ahr (PMID 28336214)

The compound results in decreased secretion of protein:
- Fgf1 (PMID 16392031)

Interactions in context:
- the compound inhibits the reaction [lipopolysaccharide, E coli O55-B5 results in increased expression of IL1B protein] (PMID 35123988)
- the compound inhibits the reaction [lipopolysaccharide, E coli O55-B5 results in increased secretion of IL1B protein] (PMID 35123988)
- methyl 5-((tert-butylcarbamothioylhydrazinylidene)methyl)-1-(2,4-difluorophenyl)pyrazole-4-carboxylate inhibits the reaction [the compound inhibits the reaction [lipopolysaccharide, E coli O55-B5 results in increased expression of IL1B protein]] (PMID 35123988)
- the compound inhibits the reaction [lipopolysaccharide, E coli O55-B5 results in increased activity of MPO protein] (PMID 35123988)
- the compound inhibits the reaction [lipopolysaccharide, E coli O55-B5 results in increased phosphorylation of NFKBIA protein] (PMID 35123988)
- the compound inhibits the reaction [lipopolysaccharide, E coli O55-B5 results in decreased expression of OCLN protein] (PMID 35123988)
- the compound inhibits the reaction [lipopolysaccharide, E coli O55-B5 results in increased phosphorylation of RELA protein] (PMID 35123988)
- the compound promotes the reaction [lipopolysaccharide, E coli O55-B5 results in increased expression of RELA protein] (PMID 35123988)
- the compound inhibits the reaction [lipopolysaccharide, E coli O55-B5 results in decreased expression of TJP1 protein] (PMID 35123988)
- the compound inhibits the reaction [lipopolysaccharide, E coli O55-B5 results in increased expression of TNF protein] (PMID 35123988)
- the compound inhibits the reaction [lipopolysaccharide, E coli O55-B5 results in increased secretion of TNF protein] (PMID 35123988)
- methyl 5-((tert-butylcarbamothioylhydrazinylidene)methyl)-1-(2,4-difluorophenyl)pyrazole-4-carboxylate inhibits the reaction [the compound inhibits the reaction [lipopolysaccharide, E coli O55-B5 results in increased expression of TNF protein]] (PMID 35123988)

Effects on cell and tissue processes:
- [Doxorubicin affects kynurenic acid metabolic process] which results in increased abundance of the compound, in Heart (PMID 36100043)
- [[Glucose co-treated with imeglimin] affects kynurenic acid metabolic process] which results in increased abundance of the compound, in Islets of Langerhans (PMID 40638403)
- [aristolochic acid I affects kynurenine metabolic process] which results in increased abundance of the compound, in Serum (PMID 39547317)
- [bisphenol F affects kynurenine metabolic process] which results in decreased abundance of the compound, in Prefrontal Cortex (PMID 38266696)
- [bisphenol F affects kynurenine metabolic process] which results in decreased abundance of the compound, in Hippocampus (PMID 38266696)
- [bisphenol F affects kynurenine metabolic process] which results in decreased abundance of the compound, in Serum (PMID 38266696)
- [bisphenol F affects kynurenine metabolic process] which results in increased abundance of the compound, in Liver (PMID 38266696)
- the compound inhibits the reaction [[lipopolysaccharide, E coli O55-B5 results in increased leukocyte migration involved in inflammatory response] which results in increased activity of MPO protein], in Uterus (PMID 35123988)

Compound: Kynurenic Acid (MeSH D007736)
